# Idoxifene (USAN/INN)
KEGG drug D04496

## Properties
  Formula: C28H30INO
  Exact mass: 523.1372
  Mol weight: 523.45

## Efficacy
  Antineoplastic, Osteoporosis agent, Selective estrogen receptor modulator (SERM)

## Targets
  NR3A (ESR)

## Pathways of the targets
  Estrogen signaling pathway (hsa04915)

## Class
  Antineoplastic
  DG01585  Estrogen receptor antagonist
  DG01620  Tamoxifene-type antineoplastic
  Hormonal agent
  DG01619  Estrogen receptor antagonist/modulator

## Classification
  Drug groups > Antineoplastic > DG01585  Estrogen receptor antagonist > DG01620  Tamoxifene-type antineoplastic
  Drug groups > Hormonal agent > DG01619  Estrogen receptor antagonist/modulator
  Target-based classification of drugs > Nuclear receptors > Estrogen like receptors > Estrogen receptor > NR3A (ESR)

## Comment
  Clomifene, tamoxifen derivative
  Osteoporosis treatment and prevention

## Cross-references
  CAS: 116057-75-1
  PubChem: 47206344
  ChEBI: 188870
  LigandBox: D04496
  NIKKAJI: J254.116E
